Pathway figure: Selective autophagy in respiratory infection and sepsis
Paper: Emerging role of selective autophagy in human diseases. Kenji Mizumura, et al. Front Pharmacol. 2014;5:244. PMC4220655, F2
Automatic matches of the figure's words to Homo sapiens gene names (unchecked): IRGM, ESX1, IL1B, TLR4, CASP1, NLRP3

Caption: Selective autophagy in respiratory infection and sepsis. (A) The role of autophagy in Mycobacterium tuberculosis (Mtb) infection. IFN-γ induced IRGM activates autophagy and eliminates Mtb to outstrip the interference of fusion between phagosomal compartments containing Mtb and lysosomes. (B) The role of selective autophagy in Mtb infection. The bacterial ESX-1 secretion system mediates phagosomal permeabilization to enable the ubiquitin-mediated autophagy pathway to access phagosomal Mtb. Ubiquitinated Mtb is recognized by p62 and NDP52 as a target of selective autophagy. (C) The role of mitophagy in sepsis. The release of mitochondrial DNA (mtDNA) into the cytosol depends on the NLRP3 inflammasome and mitochondrial ROS. Cytosolic mtDNA contributes to the secretion of IL-1β and IL-18 in response to LPS and ATP. Mitophagy limits the secretion of IL-1β and IL-18 by targeting impaired mitochondria.
